# Heroin
KEGG compound C06534
Also called: Diamorphine; Diacetylmorphine

Properties:
Formula: C21H23NO5
Exact mass: 369.1576
Mol weight: 369.41

Classification:
Prodrugs [br08324.html]

Comment:
Same as: D07286

Cross-references:
CAS: 561-27-3
PubChem: 8764
NIKKAJI: J6.494G
